Automatic matches of the figure's words to Mus musculus gene names (unchecked): oh, ci, H1

Caption: Structures of 270–278 and a plausible biosynthetic pathway of 278.
Paper: Anthraquinones and Their Analogues from Marine-Derived Fungi: Chemistry and Biological Activities. Salar Hafez Ghoran, et al. Mar Drugs. 2022 Aug;20(8):474. PMC9394430, F26
Pathway figure: Anthraquinones and Their Analogues from Marine-Derived Fungi: Chemistry and Biological Activities
